Dibutyl Phthalate
Oryziinae, Comparative Toxicogenomics Database, MeSH D003993

Dibutyl Phthalate binds to protein:
- ESR1, ESR2 (PMID 19913605)
